Measured equilibrium constants and enthalpies of enzyme-catalysed reactions
GTP(aq) + AMP(aq) = ADP(aq) + GDP(aq)
  Albrecht G.J.; Biochemistry; 9 2462 (1970). Method: enzymatic assay. Buffer: triethanolamine (0.05 mol dm-3) + HCl.
  - K' 0.82, T 298.15 K, pH 8.5, rating B

Thermodynamics of the reactions of nucleoside-triphosphate-adenylate kinase (EC 2.7.4.10), NIST TECRDB.